Type: chemical
Organism: Homo sapiens

Targets:
[this chemical] down-regulates the activity of NR3C2 by chemical inhibition. PMID 18038968

Regulator: spironolactone
Identifier: CHEBI:9241